Regulator: SMG1
Type: protein
Organism: Homo sapiens
Identifier: Q96Q15
Protein name: Serine/threonine-protein kinase SMG1

Targets:
1. SMG1 up-regulates TP53 by phosphorylation at Ser15. PMID 15175154
2. SMG1 up-regulates UPF1 by phosphorylation at Ser1089, Thr28, Ser1107. PMID 23356578